MNXR137311: 3-ketoacyl-CoA thiolase, peroxisomal

Reaction: acetyl-CoA + hexadecanoyl-CoA = 3-keto-C18-CoA + CoA
Not balanced or not checked.
Compounds:
- acetyl-CoA (MNXM1104266; chebi:57288), C23H34N7O17P3S, charge -4, SMILES CC(=O)SCCNC(=O)CCNC(=O)[C@H](O)C(C)(C)COP(=O)([O-])OP(=O)([O-])OC[C@H]1O[C@@H](N2C=NC3=C2N=CN=C3N)[C@H](O)[C@@H]1OP(=O)([O-])[O-]
- hexadecanoyl-CoA (MNXM1106160; chebi:57379), C37H62N7O17P3S, charge -4, SMILES CCCCCCCCCCCCCCCC(=O)SCCNC(=O)CCNC(=O)[C@H](O)C(C)(C)COP(=O)([O-])OP(=O)([O-])OC[C@H]1O[C@@H](N2C=NC3=C2N=CN=C3N)[C@H](O)[C@@H]1OP(=O)([O-])[O-]
- 3-keto-C18-CoA (MNXM6821; seedM:cpd16783)
- CoA (MNXM727276; chebi:57287), C21H32N7O16P3S, charge -4, SMILES CC(C)(COP(=O)([O-])OP(=O)([O-])OC[C@H]1O[C@@H](N2C=NC3=C2N=CN=C3N)[C@H](O)[C@@H]1OP(=O)([O-])[O-])[C@@H](O)C(=O)NCCC(=O)NCCS

The same reaction in each source database:
- ModelSEED rxn13050 (3-ketoacyl-CoA thiolase, peroxisomal; 3-ketoacyl-CoA thiolase; POT1_1): CoA + 3-keto-C18-CoA = Acetyl-CoA + Palmitoyl-CoA
